# EIF4G complex

Organism: Homo sapiens

## Reactions it takes part in
EIF4EBP1+EIF4E => [Eukaryotic translation initiation factor 4E:EIF4G complex:EIF4A1+EIF4A2]
MAP kinase-interacting serine/threonine-protein kinase 1 (MKNK1) => [Eukaryotic translation initiation factor 4E:EIF4G complex:EIF4A1+EIF4A2]
PPP2CA => [Eukaryotic translation initiation factor 4E:EIF4G complex:EIF4A1+EIF4A2]
PPP2CA + EIF4EBP1+EIF4E + MAP kinase-interacting serine/threonine-protein kinase 1 (MKNK1) => [Eukaryotic translation initiation factor 4E:EIF4G complex:EIF4A1+EIF4A2]
[Eukaryotic translation initiation factor 4E:EIF4G complex:EIF4A1+EIF4A2] + Eukaryotic translation initiation factor 4B (EIF4B) + Cap => [Eukaryotic translation initiation factor 4E:EIF4G complex:EIF4A1+EIF4A2:Eukaryotic translation initiation factor 4B (EIF4B)]
[Eukaryotic translation initiation factor 4E:EIF4G complex:EIF4A1+EIF4A2:Eukaryotic translation initiation factor 4B (EIF4B)] => Secondary Structure Unwinding
[40S ribosomal protein S6 (RPS6):Eukaryotic translation initiation factor 3 subunit A (EIF3A):40S Ribosomal Subunit] + Secondary Structure Unwinding => [Eukaryotic translation initiation factor 4E:EIF4G complex:EIF4A1+EIF4A2:Eukaryotic translation initiation factor 4B (EIF4B):Eukaryotic translation initiation factor 3 subunit A (EIF3A):40S Ribosomal Subunit]
[Eukaryotic translation initiation factor 4E:EIF4G complex:EIF4A1+EIF4A2:Eukaryotic translation initiation factor 4B (EIF4B):Eukaryotic translation initiation factor 3 subunit A (EIF3A):40S Ribosomal Subunit] + 60S Ribosomal Subunit + Elongation factors => Release of Initiation Factors + [40S Ribosomal Subunit:60S Ribosomal Subunit]

## Subunits
Eukaryotic translation initiation factor 4 gamma 1 (EIF4G1, UniProt Q04637). Component of the protein complex eIF4F, which is involved in the recognition of the mRNA cap, ATP-dependent unwinding of 5'-terminal secondary structure and recruitment of mRNA to the ribosome.
Eukaryotic translation initiation factor 4 gamma 2 (EIF4G2, UniProt P78344). Appears to play a role in the switch from cap-dependent to IRES-mediated translation during mitosis, apoptosis and viral infection. Cleaved by some caspases and viral proteases.
Eukaryotic translation initiation factor 4 gamma 3 (EIF4G3, UniProt O43432). Probable component of the protein complex eIF4F, which is involved in the recognition of the mRNA cap, ATP-dependent unwinding of 5'-terminal secondary structure and recruitment of mRNA to the ribosome. Thought to be a functional homolog of EIF4G1.